# APOBEC3C (apolipoprotein B mRNA editing enzyme catalytic subunit 3C)

Organism: Homo sapiens
Source: CollecTRI2
Regulator class: candidate transcription cofactor
Content: signed links from curated resources and from text mining of abstracts (ExTRI2); counts in brackets are statements of an increase or a decrease

Targets with no sign in the literature, given a positive sign by the database's default rules (2):
- MUC6 (mucin 6, oligomeric mucus/gel-forming (gene/pseudogene)): ExTRI2; PMID 35750693
- ACHE (acetylcholinesterase (Yt blood group)): ExTRI2; PMID 35750693
